Regulon: PIL6 regulon
Species: Arabidopsis thaliana
Database: ATRM (Arabidopsis Transcriptional Regulatory Map)
Regulator gene: AT3G59060, phytochrome interacting factor 3-like 6

Activated targets (2):
- ACS4 (AT2G22810), 1-aminocyclopropane-1-carboxylate synthase 4: PMID 18065691
- ACS8 (AT4G37770), 1-amino-cyclopropane-1-carboxylate synthase 8: PMID 18065691

Repressed targets (1):
- PHYC (AT5G35840), phytochrome C: PMID 18065691
